Redox cycling of a chemical by mitochondria leads to Elevated mitochondrial ROS and dysfunction
Key event relationship 3629, AOP-Wiki
Upstream event: Redox cycling of a chemical by mitochondria
Downstream event: Elevated mitochondrial ROS and dysfunction

Taxa (evidence): human (high), rat (high), mice (high), yeast (high), Drosophila melanogaster (high)
Life stages: All life stages (high)
Sex: Male (high), Female (high)

Part of:
- Redox cycling of a chemical by mitochondria leads to degeneration of nigrostriatal dopaminergic neurons (AOP 593)

Description:
Redox cycling is a process of alternate reduction and reoxidation steps. It is triggered in the presence of chemicals able to accept an electron from a reductant. Compounds with a lower electron reduction potential than O2 will react fastest and the newly formed free radical. These radicals due to their high reactivity may undergo electron transfer to molecular oxygen generating superoxide anion radical (O₂•⁻) (Kappus, 1986). Mitochondria may represent the major site of chemical redox cycling, although several membrane and cytosolic enzymes may trigger this reaction. This has been demonstrated for Paraquat (PQ) where alterations of mitochondrial redox state occurs earlier in mitochondria than in the cytosol (Castello et al., 2007; Rodriguez-Roche et al., 2013; Filograna et al., 2016) and higher protection from its toxicity is reached with mitochondrial, rather than cytosolic, expression of antioxidant enzymes (Mockett et al., 2003; Tien Nguyen-nhu and Knoops, 2003; Rodriguez-Roche et al., 2013; Filograna et al., 2016).

Evidence collection:
The implementation of AOP3 is based on a negotiated procedure with EFSA (reference NP/EFSA/PREV/2024/02). The update to AOP3 includes the upload of a revised version of the proposed AOP published in the EFSA Journal in 2017, which formed the basis for developing this relationship. Moreover, experimental evidence for a causal link between mitochondrial redox cycling of chemicals and elevated mitochondrial reactive oxygen species (ROS) production has been derived from studies using isolated mitochondria, submitochondrial particles, and cellular systems.

Weight of evidence:
The weight of evidence supporting the relationship between the redox cycling of a chemical by mitochondria and the increase of production of ROS in mitochondria is strong thanks to the effects shown by the prototypical stressor (Paraquat) and its radicals.

Biological plausibility:
The biological plausibility evolves from the measured that (i) PQ is reaching the brain (Prasad, 2007; Yin, 2011; Breckenridge, 2013; Liang, 2013), (ii) PQ is taken up into nigrostriatal neurons (Rappold, 2011) and mitochondria (Castello et al., 2007; Cochemé and Murphy, 2009) (iii) PQ is a redox cycler inducing O₂•⁻ production and a cascade of ROS in isolated rat brain mitochondria (Castello et al., 2007; Cochemé and Murphy, 2008) brain homogenates (Castello et al., 2007), yeast (Cochemé and Murphy, 2008) and brain cell cultures mitochondria (Castello et al., 2007; Cantu et al., 2011; Dranka et al., 2012; Huang et al., 2012; Rodriguez-Rocha et al., 2013).
Existing in vitro and in vivo data shows that compound-induced mitochondrial redox cycling causes mitochondrial ROS formation.
PQ2+ dependent generation of superoxide (O₂•⁻) and hydrogen peroxide (H2O2) has been observed in intact mitochondria (Murakami et al. 1997; Peixoto et al. 2004; McCarthy et al. 2004; James et al. 2005; Castello et al. 2007; Mohammadi-Bardbori et al. 2008; Rodriguez-Rocha et al. 2013; Sandy et al. 1986) as well as in mitochondrial fractions and microsomes (Tomita et al. 1991). Similarly, cellular in vitro models confirmed PQ2+- induced O₂•⁻ formation (Krall et al. 1988; Tampo et al. 1999; Tsukamoto et al. 2002). Consistent with the accumulation of PQ2+ in mitochondria, multiple studies support a predominant role of the organelle, particularly the mitochondrial matrix, in ROS production (Castello et al. 2007; Pinho et al. 2019; Robb et al. 2015; Cocheme et al. 2008; Drechsel et al. 2009; Filograna et al. 2016). More detailed analyses demonstrated that PQ2+ predominantly enhances ROS formation in the mitochondrial matrix, with only minor cytosolic effects (Rodriguez-Rocha et al. 2013). This is in line with the spatial organization of complex I in the inner mitochondrial membrane, where electron transfer to redox cyclers via the N1a cluster occurs primarily on the matrix side (St-Pierre et al. 2002; Han et al. 2001; Muller et al. 2004). Because membranes are impermeable to charged species such as O₂•⁻, the localization of ROS formation largely dictates the site of oxidative stress. Accordingly, PQ2+ accumulation within the mitochondrial matrix, together with the impermeability of O₂•⁻, explains the preferential induction of ROS in this compartment.
Uncoupling of mitochondria with FCCP prevented PQ2+ uptake and abolished PQ2+ induced ROS formation, indicating that the presence of redox cyclers in the matrix is a prerequisite for ROS generation (Castello et al. 2007). Notably, MnSOD overexpression did not prevent PQ2+ induced mitochondrial membrane potential collapse (Rodriguez-Rocha et al. 2013).
To enhance mitochondrial targeting, MitoParaquat (MitoPQ2+) was developed by conjugating PQ2+ with a lipophilic cation. This modification enabled membrane potential-dependent accumulation and selective O₂•⁻ generation within the mitochondrial matrix, resulting in markedly higher toxicity compared to unmodified PQ2+. These findings further support the central role of intra-mitochondrial ROS in redox cycler toxicity (Robb et al. 2015). Additional indirect evidence includes PQ2+ induced oxidative damage to mitochondrial DNA and inactivation of matrix-localized aconitase (Cochemé et al. 2008; Cochemé et al. 2009).

Empirical evidence:
In vitro studies:
- Incubation of rat primary mesencephalic cells or a dopaminergic cell line, N27, with PQ 0.250–1 mM for 3 or 4 h resulted in a dose-dependent reduction of aconitase activity significant for all the tested doses (Cantu et al., 2009, 2011). Aconitase is uniquely sensitive to O₂•⁻ mediated oxidative inactivation thus being an indirect marker of O₂•⁻ production. O₂•⁻ formation was coupled to a dose dependent H2O2 production after 2–6 h exposure of both cell type to PQ. The effect was significant only for PQ 1mM at 2 h, 0.5 and 1 mM at 4 h and 0.25–1 mM at 6 h (Cantu et al., 2009, 2011). Cell death occurred only 18 h after PQ exposure (i.e. after 4–6 h) (Cantu et al., 2009, 2011). Mitochondrial aconitase has also been shown to be a source of °OH, probably Via Fenton chemistry initiated by the co-released Fe2+ and H2O2 (Vasquez-Vivar et al., 2000). 60–70% reduction of mitochondrial aconitase expression in N27 cells resulted in a decreased H2O2 production, attenuation of respiratory capacity deficiency and death after PQ exposure (Cantu et al., 2011). On the contrary, overexpression of m-aconitase resulted in exacerbation of H2O2 production and increased primary mesencepahlic neuron death (Cantu et al., 2009). Aconitase inhibition by PQ (0.1 and 1 mM) has been reported also in yeast and bovine heart mitochondrial within minutes from the exposure (Cochemé and Murphy, 2008). This effect is coupled as well to a dose dependent (PQ 0.1, 0.5 and 1 mM) mitochondrial H2O2 formation and is a consequence of a mitochondrial membrane potential-dependent uptake of PQ dication (Cochemé and Murphy, 2008).
- In another study performed on primary mesencephalic neurons (Cantu et al., 2009) exposure to PQ 0.25 and 0.5 mM reduced aconitase activity of 43% and 58% respectively. A dose– and time–response increase in H2O2
- Exposure of human neuroblastoma SK-N-SH cells to PQ dose (0.2–1 mM) and time (6–72 h) dependently increases the production of O₂•⁻, as measured by mitosox and electron paramagnetic resonance. PQ (0.5 mM)-induced O₂•⁻ production up to 48 h was due to mitochondria, being prevented by MnSOD (located in the mitochondrial matrix) but not by CuZnSOD (primarily localised in the cytosol). In addition, PQ dose-dependently increases oxidative stress in the mitochondrial matrix at 24 h and both in mitochondrial matrix and cytosol at 48 h. A mitochondrial restricted ROS production after SH-SY5Y cell exposure to PQ 0.5 mM for 6 and 12 h was also observed in another study (Filograna et al., 2016). MnSOD pretreatment significantly reduced mitochondrial oxidative stress and neuronal cell death induced by PQ 0.5 mM at 48 h, while CuZnSOD had no effect (Rodriguez-Rocha et al., 2013). Similar results were obtained by Filograna et al. (2016) in SH-SY5Y after 24 h exposure to PQ. All together these data shows that PQ induces an early increase in oxidative stress in the mitochondrial matrix associated with O₂•⁻ production, which is followed by subsequent oxidative stress in the cytosol and is a trigger to neural cell death (Rodriguez-Rocha et al., 2013).
Ex vivo:
- Mitochondria isolated from the striatum of Sprague Dawley rats 24 h after exposure to PQ 25 mg/kg produce a signi!cant higher amount of H2O2 compared to controls (+150%) and display decreased complex I and IV activity (-37 and -21%), increased mitochondrial membrane potential, increased lipid peroxidation (+42%) and increased cardiolipin oxidation/ depletion (+12%). No changes were observed in cortical mitochondria from PQ treated animals. (Czerniczyniec et al., 2015). Increased O₂•⁻ production (50% and 20% for cortical and striatal mitochondria respectively), decreased aconitase activity (30% Cx, 50% Str), increased lipid peroxidation (20% Cx, 30% Str) and release of cytochrome c and AIF were also observed in mitochondria isolated from the cortex and the striatum of Sprague Dawley exposed to PQ (10 mg/kg) over 4 weeks (one injection weekly) (Czerniczyniec et al., 2013). These results show that both acute and prolonged in vivo exposure to PQ promotes mitochondrial O₂•⁻ and ROS production coupled to mitochondrial dysfunction with the striatum more sensitive than the cortex
In vivo:
- Paraquat (10 mg/kg i.p.) once a week for 3 weeks causes loss of dopaminergic neurons (TH+) after 2 weeks in mice in vivo. In parallel, 4-hydroxynonenal (4-HNE, time course) and nitrotyrosine proteins (single time point) (as markers of PQ-induced oxidative stress) were measured in TH+ cells of these animals. Lipid peroxidation at TH+ neurons is already significant after the 1st PQ injection (+200%) and increases up to 600% on the 2nd PQ injection (McCormack et al., 2005).
- Mice exposed to PQ (5, 10, 20, 40, 80 mg/kg, twice a week for 4 weeks, i.p.) displayed a dose-dependent increase in superoxide, catalase and glutathione s-transferase activity as measured in homogenate obtained from substantia nigra, (SN) frontal cortex and the hippocampus. ROS-scavenging activity dose dependently increased in all the three areas both at sublethal (PQ 5–10 mg/kg) and lethal doses (PQ 20–80 mg/kg) (Mitra et al., 2011).

Uncertainties and inconsistencies:
Besides mitochondria, NADPH-oxidase 1 (NOX1) (Cristovao et al., 2012) and plasma membrane microglia NOX (Rappold et al., 2011) also contribute to PQ-induced ROS production. Furthermore, in vitro data suggest that for time points of exposure longer than 48 h oxidative stress occurs both at mitochondria and cytosol in dependence to the dose. Thus, it is difficult to discriminate the source of PQ-induced ROS and the early involvement of mitochondria in vivo due to the extensive treatments and to the indirect detection of oxidative stress mainly by mean of lipoperoxidation, protein oxidation. Mitochondrial involvement is suggested by ex-vivo studies (Czerniczyniec et al., 2013, 2015).

Known modulating factors:
Modulating Factor (MF) | MF Specification | Effect(s) on the KER | Reference(s)
Antioxidant factors | 1: manganese-dependent superoxide dismutase (MnSOD), CuZnSOD (SOD1); 2: glutathione peroxidase (GPX1 and GPX4) and peroxiredoxin (Prx) 3: Coenzyme Q | 1: dismutated the released superoxide; 2: metabolize most of the H2O2 3: carries electrons from complex I and II to complex III of the mitochondrial respiratory chain. It also functions as a fat-soluble antioxidant | Napolitano et al., 2021

Quantitative understanding:
PQ ability to trigger mitochondrial ROS production (O₂•⁻ and correlated species) by redox cycling has been demonstrated in vitro, both in isolated mitochondria, mitochondrial brain homogenates and cells and ex-vivo from brain mitochondria isolated from PQ-treated rats. In vivo evidence of oxidative stress, as a consequence of PQ exposure, is mainly supported by the occurrence of lipoperoxidation, accumulation of oxidised protein or by mean of sodium salicylate molecular trap. PQ (0.1–1 mM) induces ROS production within minutes in isolated mitochondria and mitochondrial brain fraction (Castello et al., 2007; Cochemé and Murphy, 2008), while in cells this process is detectable after 2–6 h from the exposure in dependence on the dose (Cantu et al., 2011, Dranka et al., 2012; Huang et al., 2012; Rodriguez-Rocha et al., 2013). Based on the work of Cantu et al. (2009), which compare O2 and H2O2 production by PQ (0.25–0.5 mM) along different time points, O2 formation slightly precedes H2O2 production at the lowest PQ concentrations. In addition, at these time points no death is usually detected in cells exposed to PQ up to 1 mM, pointing at ROS production as an early event preceding cell death.

Response-response relationship:
Treatment | PQ redox cycling with superoxide formation | ROS formation (KE1)
Rat primary mesencephalic cell culture PQ at 0.25–1 mM | Inhibition of aconitase after 3: 43% at 0.25 mM; 58% at 0.5 mM | Increase in H2O2: At 2 h 17% at 1 mM; At 4 h 28% at 0.5 mM and 64% at 1 mM; At 6 h 31% at 0.25 mM, 59% at 0.5 mM and 119% at 1 mM
N27 cell culture, PQ at 0.3–1 mM | Inhibition of aconitase, 80% at 0.5 mM, 98% at 1 mM at 4 h | Increase in H2O2 at 4–6 h; 25% at 0.3 mM and 33% at 1 mM
SK-N-SH human neuroblastoma cells treated with PQ 0.2 mM up to 1 mM. 6–62 h sampling | Dose and time related increase of O2 by electro paramagnetic resonance spectroscopy. 50% at 0.2 mM, 80% at 0.5 mM and 150% at 1 mM at 24 h | Increase in DHE ROS production 800% at 0.5 mM at 48 h
SD rat treated at 25 mg/kg and observed 24 h later | | H2O2 increase of 150% in isolated mitochondria from SN neurons corresponding to 42% mitochondrial lipid peroxidation. Decrease in Complex I 33% and Complex IV 21%. Increase mitochondrial membrane potential
SD rat treated at 10 mg/kg weekly for 4 weeks | Increase in O2 production in isolated mitochondrial of 20% Decrease in aconitase activity in mitochondrial of 50% in striatum | Increase in lipid peroxidation in isolated mitochondria of 30%
C57BL/6 mice treated with 10 mg/kg PQ i.p. once a week for 3 weeks | | Increased neuronal lipid peroxidation measured 1 day after weekly injection each: 10 mg kg i.p.; 200% increase in lipid peroxidation at 2 and 4 days post-inj; 500–600% in lipid peroxidation after 2nd injection 2/4 days after; After third injection limited response due to significant neuronal cell loss
Swiss albino mice i.p. at 5 and 10 mg kg twice a week for 4 weeks | SOD activity ex vivo: At 5 mg/kg increase of 42%; At 10 mg/kg increase of 75% | Glutatathione s transferase activity ex vivo: At 5 mg/kg increase of 25%; At 10 mg/kg increase of 75%; Catalase activity ex vivo; At 5 increase of 17%; At 10 increase of 50%

Time scale:
Following PQ exposure in vitro, significant ROS formation occurs within a few hours. Signs of oxidative damage, such as lipid peroxidation and increased antioxidant activity, become evident in vivo only after several weeks of repeated PQ exposure.

Taxonomic applicability:
Taxonomic - Isolated mitochondria, cultured cells and whole organisms like yeast, worms, flies, rodents and plants generate O₂•⁻ in the presence of redox chemicals like Paraquat mostly increasing mitochondrial oxidative damage (Mason, 1990; Vafleteren, 1993, Sturz and Culotta, 2002; Van Remmen et al., 2004; Bonila et al., 2006).
In vivo, evidence about the effects of paraquat on ROS generation was reported for different species: yeast and bovine (Cochemé and Murphy, 2008), Rat (Cantu et al., 2009), Drosophila (Mockett et al. 2003) and Mice (Kirby et al., 2002).
Sex/Life stages - This KER is plausibly applicable to both sexes and any life stage.

References:
Bonila E, Medina-Leendertz S, Villalobos V, Molero L, Bohorquez A, 2006. Paraquat-induced oxidative stress in Drosophila melanogaster: effects of melatonin, glutathione, serotonin, minocycline, lipoic acid and ascorbic acid. Neurochemical Research, 31, 1425–1432.
Breckenridge CB, Sturgess NC, Butt M, Wolf JC, Zadory D, Beck M, Mathews JM, Tisdel MO, Minnema D, Travis KZ, Cook AR, Botham PA, Smith LL, 2013. Pharmacokinetic, neurochemical, stereological and neuropathological studies on the potential effects of paraquat in the substantia nigra pars compacta and striatum of male C57BL/6J mice. Neurotoxicology, 37, 1–14. doi: 10.1016/j.neuro.2013.03.005
Cantu D, Schaack J, Patel M, 2009. Oxidative inactivation of mitochondrial aconitase results in iron and H2O2- mediated neurotoxicity in rat primary mesencephalic cultures. Public Library of Science (PLoS ONE), 4, e7095.
Cantu D, Fulton RE, Drechsel DA, Patel M, 2011. Mitochondrial aconitase knockdown attenuates paraquat-induced dopaminergic cell death via decreased cellular metabolism and release of iron and H2O2. Journal of Neurochemistry, 118, 79–92.
Castello PR, Drechsel DA, Patel M, 2007. Mitochondria are a major source of paraquat-induced reactive oxygenspecies production in the brain. Journal of Biological Chemistry, 282, 14186–14193
Cochemé HM, Murphy MP, 2008. Complex I is the major site of mitochondrial superoxide production by paraquat. Journal of Biological Chemistry, 283, 1786–1798.
Cochemé HM, Murphy MP, 2009. Chapter 22 The uptake and interactions of the redox cycler paraquat with mitochondria. Methods in Enzymology, 456, 395–417. doi: 10.1016/S0076-6879(08)04422-4
Cristovao AC, Guhathakurta S, Bok E, Je G, Yoo SD, Choi DH, Kim YS, 2012. NADPH oxidase 1 mediates asynucleinopathy in Parkinson’s disease. Journal of Neuroscience, 32, 14465–14477
Czerniczyniec A, Lores-Arnaiz S, Bustamante J, 2013. Mitochondrial susceptibility in a model of paraquat neurotoxicity. Free Radical Research, 47, 614–623.
Czerniczyniec A, Lanza EM, Karadayian AG, Bustamante J, Lores-Arnaiz S, 2015. Impairment of striatal mitochondrial function by acute paraquat poisoning. Journal of Bioenergetics and Biomembranes, 47, 395–408.
Day BJ, Shawen S, Liochev SI, Crapo JD. A metalloporphyrin superoxide dismutase mimetic protects against paraquat-induced endothelial cell injury, in vitro. J Pharmacol Exp Ther. 1995 Dec;275(3):1227-32. PMID: 8531085.
Dranka BP, Zielonka J, Kanthasamy AG, Kalyanaraman B, 2012. Alterations in bioenergetic function induced by Parkinson’s disease mimetic compounds: lack of correlation with superoxide generation. Journal of Neurochemistry, 122, 941–951.
Drechsel DA, Patel M. Differential contribution of the mitochondrial respiratory chain complexes to reactive oxygen species production by redox cycling agents implicated in parkinsonism. Toxicol Sci. 2009 Dec;112(2):427-34. doi: 10.1093/toxsci/kfp223. Epub 2009 Sep 18. PMID: 19767442; PMCID: PMC2777080.
Filograna R, Godena VK, Sanchez-Martinez A, Ferrari E, Casella L, Beltramini M, Bubacco L, Whitworth AJ, Bisaglia M, 2016. SOD-mimetic M40403 is protective in cell and "y models of paraquat toxicity: implications for Parkinson disease. Journal of Biological Chemistry, pii: jbc.M115.708057.
Fukushima T, Tawara T, Isobe A, Hojo N, Shiwaku K, Yamane Y. Radical formation site of cerebral complex I and Parkinson's disease. J Neurosci Res. 1995 Oct 15;42(3):385-90. doi: 10.1002/jnr.490420313. PMID: 8583507.
Han D, Williams E, Cadenas E. Mitochondrial respiratory chain-dependent generation of superoxide anion and its release into the intermembrane space. Biochem J. 2001 Jan 15;353(Pt 2):411-6. doi: 10.1042/0264-6021:3530411. PMID: 11139407; PMCID: PMC1221585.
Huang CL, Lee YC, Yang YC, Kuo TY, Huang NK, 2012. Minocycline prevents paraquat-induced cell death through attenuating endoplasmic reticulum stress and mitochondrial dysfunction. Toxicology Letters, 209, 203–210.
James AM, Cochemé HM, Smith RA, Murphy MP. Interactions of mitochondria-targeted and untargeted ubiquinones with the mitochondrial respiratory chain and reactive oxygen species. Implications for the use of exogenous ubiquinones as therapies and experimental tools. J Biol Chem. 2005 Jun 3;280(22):21295-312. doi: 10.1074/jbc.M501527200. Epub 2005 Mar 23. PMID: 15788391.
Kappus H, 1986. Overview of enzyme systems involved in bio-reduction of drugs and in redox cycling. Biochemical Pharmacology, 35, 1–6.
Kirby K, Hu J, Hilliker AJ, Phillips JP. RNA interference-mediated silencing of Sod2 in Drosophila leads to early adult-onset mortality and elevated endogenous oxidative stress. Proc Natl Acad Sci U S A. 2002 Dec 10;99(25):16162-7. doi: 10.1073/pnas.252342899. Epub 2002 Nov 27. PMID: 12456885; PMCID: PMC138582.
Krall J, Bagley AC, Mullenbach GT, Hallewell RA, Lynch RE. Superoxide mediates the toxicity of paraquat for cultured mammalian cells. J Biol Chem. 1988 Feb 5;263(4):1910-4. PMID: 2828357.
Liang LP, Kavanagh TJ, Patel M, 2013. Glutathione de!ciency in Gclm null mice results in complex I inhibition and dopamine depletion following paraquat administration Toxicological Sciences, 134, 366–373. doi: 10.1093/ toxsci/kft112
Mason RP, 1990. Redox cycling of radical anion metabolites of toxic chemicals and drugs and the Marcus theory of electron transfer. Environmental Health Perspectives, 87, 237–243.
McCarthy S, Somayajulu M, Sikorska M, Borowy-Borowski H, Pandey S. Paraquat induces oxidative stress and neuronal cell death; neuroprotection by water-soluble Coenzyme Q10. Toxicol Appl Pharmacol. 2004 Nov 15;201(1):21-31. doi: 10.1016/j.taap.2004.04.019. PMID: 15519605.
Mitra S, Chakrabarti N, Bhattacharyya A, 2011. Differential regional expression patterns ofa-synuclein, TNF-a, and IL-1b; and variable status of dopaminergic neurotoxicity in mouse brain after Paraquat treatment. Journal of Neuroinflammation, 8, 163.
Mockett RJ, Bayne AC, Kwong LK, Orr WC, Sohal RS. Ectopic expression of catalase in Drosophila mitochondria increases stress resistance but not longevity. Free Radic Biol Med. 2003 Jan 15;34(2):207-17. doi: 10.1016/s0891-5849(02)01190-5. PMID: 12521602.
Mohammadi-Bardbori A, Ghazi-Khansari M. Alternative electron acceptors: Proposed mechanism of paraquat mitochondrial toxicity. Environ Toxicol Pharmacol. 2008 Jul;26(1):1-5. doi: 10.1016/j.etap.2008.02.009. Epub 2008 Feb 29. PMID: 21783880.
Mollace V, Iannone M, Muscoli C, Palma E, Granato T, Rispoli V, Nisticò R, Rotiroti D, Salvemini D. The role of oxidative stress in paraquat-induced neurotoxicity in rats: protection by non peptidyl superoxide dismutase mimetic. Neurosci Lett. 2003 Jan 2;335(3):163-6. doi: 10.1016/s0304-3940(02)01168-0. PMID: 12531458.
Muller FL, Liu Y, Van Remmen H. Complex III releases superoxide to both sides of the inner mitochondrial membrane. J Biol Chem. 2004 Nov 19;279(47):49064-73. doi: 10.1074/jbc.M407715200. Epub 2004 Aug 17. PMID: 15317809.
Murakami K, Yoshino M. Inactivation of aconitase in yeast exposed to oxidative stress. Biochem Mol Biol Int. 1997 Mar;41(3):481-6. doi: 10.1080/15216549700201501. PMID: 9090455.
Napolitano G, Fasciolo G, Venditti P. Mitochondrial Management of Reactive Oxygen Species. Antioxidants (Basel). 2021 Nov 17;10(11):1824. doi: 10.3390/antiox10111824. PMID: 34829696; PMCID: PMC8614740.
Peixoto F, Vicente J, Madeira VM. A comparative study of plant and animal mitochondria exposed to paraquat reveals that hydrogen peroxide is not related to the observed toxicity. Toxicol In Vitro. 2004 Dec;18(6):733-9. doi: 10.1016/j.tiv.2004.02.009. PMID: 15465637.
Peng J, Stevenson FF, Doctrow SR, Andersen JK. Superoxide dismutase/catalase mimetics are neuroprotective against selective paraquat-mediated dopaminergic neuron death in the substantial nigra: implications for Parkinson disease. J Biol Chem. 2005 Aug 12;280(32):29194-8. doi: 10.1074/jbc.M500984200. Epub 2005 Jun 9. PMID: 15946937.
Pinho BR, Reis SD, Hartley RC, Murphy MP, Oliveira JMA. Mitochondrial superoxide generation induces a parkinsonian phenotype in zebrafish and huntingtin aggregation in human cells. Free Radic Biol Med. 2019 Jan;130:318-327. doi: 10.1016/j.freeradbiomed.2018.10.446. Epub 2018 Oct 31. PMID: 30389496; PMCID: PMC6340810.
Prasad K, Winnik B, Thiruchelvam MJ, Buckley B, Mirochnitchenko O, 2007. Prolonged toxicokinetics and toxicodynamics of paraquat in mouse brain, 115, 1448–1453.
Rappold PM, Cui M, Chesser AS, Tibbett J, Grima JC, Duan L, Sen N, Javitch JA, Tieu K, 2011. Paraquat neurotoxicity is mediated by the dopamine transporter and organic cation transporter-3. Proceedings of the National Academy of Sciences of the United States of America, 108, 20766–20771. doi: 10.1073/pnas.1115141108
Robb EL, Gawel JM, Aksentijević D, Cochemé HM, Stewart TS, Shchepinova MM, Qiang H, Prime TA, Bright TP, James AM, Shattock MJ, Senn HM, Hartley RC, Murphy MP. Selective superoxide generation within mitochondria by the targeted redox cycler MitoParaquat. Free Radic Biol Med. 2015 Dec;89:883-94. doi: 10.1016/j.freeradbiomed.2015.08.021. Epub 2015 Oct 8. PMID: 26454075.
Rodriguez-Rocha H, Garcia-Garcia A, Pickett C, Li S, Jones J, Chen H, Webb B, Choi J, Zhou Y, Zimmerman MC, Franco R, 2013. Compartmentalised oxidative stress in dopaminergic cell death induced by pesticides and complex I inhibitors: distinct roles of superoxide anion and superoxide dismutases. Free Radical Biology and Medicine.
Sandy MS, Moldeus P, Ross D, Smith MT. Role of redox cycling and lipid peroxidation in bipyridyl herbicide cytotoxicity. Studies with a compromised isolated hepatocyte model system. Biochem Pharmacol. 1986 Sep 15;35(18):3095-101. doi: 10.1016/0006-2952(86)90392-8. PMID: 3019355.
St-Pierre J, Buckingham JA, Roebuck SJ, Brand MD. Topology of superoxide production from different sites in the mitochondrial electron transport chain. J Biol Chem. 2002 Nov 22;277(47):44784-90. doi: 10.1074/jbc.M207217200. Epub 2002 Sep 16. PMID: 12237311.
Sturtz LA, Culotta VC. Superoxide dismutase null mutants of baker's yeast, Saccharomyces cerevisiae. Methods Enzymol. 2002;349:167-72. doi: 10.1016/s0076-6879(02)49332-9. PMID: 11912906.
Tampo Y, Tsukamoto M, Yonaha M. Superoxide production from paraquat evoked by exogenous NADPH in pulmonary endothelial cells. Free Radic Biol Med. 1999 Sep;27(5-6):588-95. doi: 10.1016/s0891-5849(99)00110-0. PMID: 10490279.
Tien Nguyen-nhu N, Knoops B, 2003. Mitochondrial and cytosolic expression of human peroxiredoxin 5 in Saccharomyces cerevisiae protect yeast cells from oxidative stress induced by paraquat. Federation of the European Biochemical Societies’s Letters (FEBS)ers, 544, 148–152.
Tomita M. Comparison of one-electron reduction activity against the bipyridylium herbicides, paraquat and diquat, in microsomal and mitochondrial fractions of liver, lung and kidney (in vitro). Biochem Pharmacol. 1991 Jul 5;42(2):303-9. doi: 10.1016/0006-2952(91)90717-j. PMID: 1650209.
Tsukamoto M, Tampo Y, Sawada M, Yonaha M. Paraquat-induced oxidative stress and dysfunction of the glutathione redox cycle in pulmonary microvascular endothelial cells. Toxicol Appl Pharmacol. 2002 Jan 15;178(2):82-92. doi: 10.1006/taap.2001.9325. PMID: 11814328.
Vanfleteren JR, 1993. Oxidative stress and ageing in Caenorhabditis elegans. Biochemical Journal, 292, 605–608.
Van Remmen H, Qi W, Sabia M, Freeman G, Estlack L, Yang H, Mao Guo Z, Huang TT, Strong R, Lee S, Epstein CJ, Richardson A. Multiple deficiencies in antioxidant enzymes in mice result in a compound increase in sensitivity to oxidative stress. Free Radic Biol Med. 2004 Jun 15;36(12):1625-34. doi: 10.1016/j.freeradbiomed.2004.03.016. PMID: 15182862.
Vasquez-Vivar J, Kalyanaraman B, Kennedy MC, 2000. Mitochondrial aconitase is a source of hydroxyl radical. An electron spin resonance investigation. Journal of Biological Chemistry, 275, 14064–14069.
Yin L, Lu L, Prasad K, Richfeld EK, Unger EL, Xu J, Jones BC, 2011. Genetic-based, differential susceptibility to paraquat neurotoxicity in mice. Neurotoxicology and Teratology, 33, 415–421. doi: 10.1016/j.ntt.2011.02.012